Pathway figure: Sensitization of multidrug-resistant cancer cells to Hsp90 inhibitors by NSAIDs-induced apoptotic and autophagic cell death
Paper: Sensitization of multidrug-resistant cancer cells to Hsp90 inhibitors by NSAIDs-induced apoptotic and autophagic cell death. Hyun-Jung Moon, et al. Oncotarget. 2018 Feb 16;9(13):11303-11321. PMC5834263, Figure 11
Text mining of the figure suggests these Homo sapiens genes: STAT3, MTOR, HSF1

Caption: Inhibition of Hsp90 leads to disruption of regulatory complexes of Hsp90 with HSF1 and client protein such as mutp53, thereby causing HSF1-mediated induction of Hsps such as Hsp70 and up-regulation of MDR1/P-gp, which is responsible for the resistance of MDR cells to Hsp90 inhibitor. CCB inhibits phosphorylation of STAT3 that can up-regulate HSF-1, resulting in reduced resistance against Hsp90 inhibitor in MDR cells. Moreover, CCB can promote both apoptotic and autophagic cell death through inhibition of Akt/mTOR/p70S6K pathway and down-regulation of Bcl-2/Mcl-1, which trigger autophagy-mediated degradation of mutp53.
